Organism: Homo sapiens
EC: 3.1.3.66

## Function
Catalyzes the hydrolysis of the 4-position phosphate of phosphatidylinositol 3,4-bisphosphate, inositol 1,3,4-trisphosphate and inositol 1,4-bisphosphate.

## Reactions catalysed
Inositol 1,3,4-trisphosphate + Water => 1D-Myo-inositol 1,3-bisphosphate + Phosphate
PIP2(16:0/18:1(9Z)) + Water => PIP(18:1(9Z)/16:0) + Phosphate

Enzyme or complex: Type II inositol 3,4-bisphosphate 4-phosphatase (INPP4B, UniProt O15327)